Regulon: PckR regulon
Species: Mesorhizobium loti MAFF303099
Database: RegPrecise 3
Biological process: Central carbohydrate metabolism
Regulator family: LacI
Regulator locus tag: mlr5161
Regulog: PckR - Rhizobiales
Regulator type: Transcription factor
Regulation mode: repressor
Size: 25 genes in 10 operons
Method: comparative genomics reconstruction; positions are relative to the first gene's start codon

Regulated operons:
Operon COG5480-pykA
  Site: TTCCTAAATCGATTGGAATT at -40 (score 5)
  COG5480 (mll3821): Predicted integral membrane protein
  pykA (mll3819): Pyruvate kinase (EC 2.7.1.40)
Operon COG3931-COG3492
  Site: AATTCCAATCGATTTAGGAA at -160 (score 5)
  COG3931 (mlr3822): Predicted N-formylglutamate amidohydrolase
  COG3492 (mlr3823): hypothetical protein
Operon eda
  Site: TCTGCTAATCGGTTGAAATG at -30 (score 4.4)
  eda (mlr2994): 2-dehydro-3-deoxyphosphogluconate aldolase (EC 4.1.2.14) / 4-Hydroxy-2-oxoglutarate aldolase (EC 4.1.3.16)
Operon glgP-glgB-glgC-glgA-pgm
  Site: CATCTAAATCGATTGAATAT at -48 (score 5.4)
  glgP (mlr7586): Glycogen phosphorylase (EC 2.4.1.1)
  glgB (mlr7587): 1,4-alpha-glucan (glycogen) branching enzyme, GH-13-type (EC 2.4.1.18)
  glgC (mlr7588): Glucose-1-phosphate adenylyltransferase (EC 2.7.7.27)
  glgA (mlr7589): Glycogen synthase, ADP-glucose transglucosylase (EC 2.4.1.21)
  pgm (mlr7590): Phosphoglucomutase (EC 5.4.2.2)
Operon mdh-sucC-mll4305-RL4437-sucD-mll4302-sucA-sucB
  Site: CCATCTAACCGATTGAAAAT at -179 (score 4.9)
  mdh (mll4308): Malate dehydrogenase (EC 1.1.1.37)
  sucC (mll4306): Succinyl-CoA ligase [ADP-forming] beta chain (EC 6.2.1.5)
  mll4305: Mannose-6-phosphate isomerase
  RL4437 (mll4304): hypothetical protein
  sucD (mll4303): Succinyl-CoA ligase [ADP-forming] alpha chain (EC 6.2.1.5)
  mll4302: unknown protein
  sucA (mll4301): 2-oxoglutarate dehydrogenase E1 component (EC 1.2.4.2)
  sucB (mll4300): Dihydrolipoamide succinyltransferase component (E2) of 2-oxoglutarate dehydrogenase complex (EC 2.3.1.61)
Operon zwf-pgl-edd
  Site: AATTTAAATCGATTAGAATA at -62 (score 5.6)
  zwf (mll6516): Glucose-6-phosphate 1-dehydrogenase (EC 1.1.1.49)
  pgl (mll6514): 6-phosphogluconolactonase (EC 3.1.1.31), eukaryotic type
  edd (mll6512): Phosphogluconate dehydratase (EC 4.2.1.12)
Operon fba
  Site: ACTTTCAATCGATTCGAGCT at -86 (score 4.7)
  fba (mlr3754): Fructose-bisphosphate aldolase class I (EC 4.1.2.13)
Operon pckA
  Sites: ATATATAAACGATTTAAACA at -152 (score 4.9); TTTTTAAATCGATTAATGAT at -122 (score 5.1)
  pckA (mlr5096): Phosphoenolpyruvate carboxykinase (EC 4.1.1.49)
Operon glpX
  Site: TGGTTCAATCGATTGATATT at -128 (score 5)
  glpX (mll0929): Fructose-1,6-bisphosphatase, GlpX type (EC 3.1.3.11)
Operon pyc
  Site: GATTTAAATCGGTTTAAACC at -104 (score 5.3)
  pyc (mll3969): Pyruvate carboxyl transferase (EC 6.4.1.1)
